Metabolic responses in the skeletal muscle of mice fed a control diet and a tryptophan (Trp)-deficient diet
Low Levels of Serum Tryptophan Underlie Skeletal Muscle Atrophy. Soranobu Ninomiya, et al. Nutrients. 2020 Apr;12(4):978. PMC7230402, F6

Metabolic responses in the skeletal muscle of mice fed a control diet and a tryptophan (Trp)-deficient diet. (a) Metabolic pathway enrichment analysis. (b) Levels of metabolites involved in the glycolytic pathway and tricarboxylic acid cycle in the gastrocnemius. (c) Blood glucose levels on day 21. Data are the means and standard deviations (n = 3). * p < 0.05. G6P: glucose 6-phosphate; F6P: fructose 6-phosphate; F1,6P: fructose 1,6-diphosphate.
